microRNA: hsa-miR-4461
Species: Homo sapiens
Database: miRTarBase
Content: experimentally tested microRNA to target interactions; genes are those of the organism named

Repressed targets with strong evidence (1):
- PTEN (phosphatase and tensin homolog): Luciferase reporter assay, RNA-seq, Western blotting; PMID 33767986

Weak evidence from HITS-CLIP, PMID 19536157 (2):
- ZNF850 (zinc finger protein 850)
- MRO (maestro)

Weak evidence from HITS-CLIP, PMID 23313552 (8):
AGXT2 LYPD3 PSD4 RNF115 SFT2D2 ZFP91 ZNF443 ZNF799

Weak evidence from HITS-CLIP, PMID 23824327 (6):
B3GNT7, CLDN1, DRC12, PTPRM, SH2D4A, TRAPPC6A

Weak evidence from HITS-CLIP, PMID 27418678 (7):
ACP3, APP, CTSB, NCOA1, SLC33A1, VSNL1, WNT2B

Weak evidence from PAR-CLIP, PMID 20371350 (7):
GOLT1B MCTS1 NBPF12 PAWR SIX4 SRSF6 ZNF678

Weak evidence from PAR-CLIP, PMID 21572407 (7):
ATP5MJ, CHIC1, ZNF589, SUMO2, SKA2, GFPT1, HMGA2

Weak evidence from PAR-CLIP, PMID 22012620 (6):
CFAP97D1, CLOCK, DYRK2, FBXL7, PACS1, RPS27

Weak evidence from PAR-CLIP, PMID 23446348 (7):
LZIC, NPM1, ATP6V0D1, ERCC4, CMPK1, ZNF805, GUCD1

Weak evidence from PAR-CLIP, PMID 23592263 (12):
SEMA7A, HMGB2, ATXN7L3B, MANEA, C5orf22, POLD3, ACTR1A, ZNF426, MSANTD3, PLA2G2D, PCBP1, SUGT1

Weak evidence from PAR-CLIP, PMID 24398324 (2):
PLEKHF2, CDC50B

Weak evidence from PAR-CLIP, PMID 26701625 (4):
- HSPA8 (heat shock protein family A (Hsp70) member 8)
- TMEM68 (transmembrane protein 68)
- RPL41 (ribosomal protein L41)
- CDKN1A (cyclin dependent kinase inhibitor 1A)

Weak evidence from PAR-CLIP, PMID 27292025 (6):
LRPAP1, RRP15, PDE7A, CLDN12, RPRD1A, CNBP
